Caption: The metabolic scheme depicts the pathways involved in the catabolism and salvage of purine nucleotides. Inosine 5′-monophosphate (IMP) represents the branching point from which both guanylate and adenylate pools are generated. IMP dehydrogenase (4) converts IMP into xanthosine monophosphate (XMP), and adenylosuccinate lyase (3) converts succinyl-adenosine 5-monophosphate (S-AMP) into AMP. Purine nucleotides are converted to the corresponding nucleosides by 5′-nucleotidases (cytosolic 5′-nucleotidase I, 5, and cytosolic 5′-nucleotidase II, 6). Guanosine (Guo) and Inosine (Ino) are phosphorolytically cleaved into the bases guanine (Gua) and hypoxanthine (Hyp), through purine nucleoside phosphorylase (11). Adenosine (Ado) is deaminated to Ino by adenosine deaminase (9). Gua, Hyp, and Adenine (Ade) can be salvaged to the corresponding nucleotides by phosphoribosyltransferases (hypoxanthine-guanine phosphoribosyltransferase, 2, and adenine phosphoribosyltransferase, 12). Phosphoribosylpyrophospate (PRPP), necessary for the salvage of purine bases, is generated by phosphoribosylpyrophosphate synthetase (1), starting from ATP and ribose-5-phosphate (Rib-5-P). Ado can be generated from S-adenosylmethionine (SAM), through methyltransferases (13) and S-adenosylhomocysteine (SAH) hydrolase (10). Ado can be converted into AMP by adenosine kinase (8). Ade can be generated from SAM, through the polyamine synthesis pathway (14) and methylthioAdo phosphorylase (15). AMP is deaminated to IMP by AMP deaminase (7) and Gua is converted to xanthine (Xan) by guanase (16). Eventually, purine bases are converted to uric acid (UA) through xanthine oxidoreductase (17).
Paper: Inborn Errors of Purine Salvage and Catabolism. Marcella Camici, et al. Metabolites. 2023 Jul;13(7):787. PMC10383617, F1
Pathway figure: Inborn Errors of Purine Salvage and Catabolism
